Possible Homo sapiens genes, matched automatically to the figure's text: CCL20, MT-CO2, S100A8, S100A9, MMP1, MMP9

Caption: IL-17A binding to receptor heterodimer of IL-17RA and RC subunits activates downstream pathways to activate either new gene expression or increased mRNA stability for a cohort of target genes. The 11 genes assayed in this study are shown and derived from the IL-17A signaling pathway in Homo sapiens []. See [, , ] for details on signal transduction.
Paper: Interleukin-17A pathway target genes are upregulated in Equus caballus supporting limb laminitis. Lynne Cassimeris, et al. PLoS One. 2020;15(12):e0232920. PMC7728170, Fig 2
Pathway figure: Interleukin-17A pathway target genes are upregulated in Equus caballus supporting limb laminitis
